MNXR102122: O antigen polymerase 19 periplasm

Reaction: Undecaprenyl-diphosphate-galactose-rhamnose-mannose-abequose + Undecaprenyl-diphosphate-O-antigene-19x = undecaprenyl diphosphate + Undecaprenyl-diphosphate-O-antigene-20x
Not balanced or not checked.
Compounds:
- Undecaprenyl-diphosphate-galactose-rhamnose-mannose-abequose (MNXM1094367; biggM:udcdpgalrmnmanabe)
- Undecaprenyl-diphosphate-O-antigene-19x (MNXM148546; biggM:udcdp19Oag)
- undecaprenyl diphosphate (MNXM1364680; chebi:53042), C55H92O7P2, charge 0, SMILES CC(C)=CCCC(C)=CCCC(C)=CCCC(C)=CCCC(C)=CCCC(C)=CCCC(C)=CCCC(C)=CCCC(C)=CCCC(C)=CCCC(C)=CCOP(=O)(O)OP(=O)(O)O
- Undecaprenyl-diphosphate-O-antigene-20x (MNXM148547; biggM:udcdp20Oag)

The same reaction in each source database:
- BiGG OAP19pp (O antigen polymerase 19 periplasm): H+ + Undecaprenyl diphosphate + Undecaprenyl-diphosphate-O-antigene-20x = Undecaprenyl-diphosphate-galactose-rhamnose-mannose-abequose + Undecaprenyl-diphosphate-O-antigene-19x
